Pathway figure: MGlu2 signaling pathway
Paper: Specific activation of mGlu2 induced IGF-1R transactivation in vitro through FAK phosphorylation. Yong-jian Hu, et al. Acta Pharmacol Sin. 2019 Apr;40(4):460-467. PMC6461959, F6
Possible Homo sapiens genes, matched automatically to the figure's text: IGF1R, GRM2, PLCB3, PLCB4, PLCG1, PLCB1, PLCE1, PLCD4, PLCD3, PLCB2, PLCD1, PLCG2, PLCZ1, PTK2, MAPK3, MAPK1, ATF2, CREB5, CREB3, CREB3L3, ATF1, CREB1, CREM, CREB3L2, CREB3L1, CREB3L4

Caption: Schematic representation of the mGlu2 signaling pathway. Activation of mGlu2 by an agonist or PAM leads to the activation of Gi/o and Gβγ subunits, further activating PLC and FAK to transactivate IGF-1R, which induces ERK1/2 and CREB phosphorylation
